Design, synthesis and evaluation of 4,7-disubstituted 8-methoxyquinazoline derivatives as potential cytotoxic agents targeting Beta-catenin/TCF4 signaling pathway
Design, synthesis and evaluation of 4,7-disubstituted 8-methoxyquinazoline derivatives as potential cytotoxic agents targeting β-catenin/TCF4 signaling pathway. Kaushik Neogi, et al. Transl Oncol. 2022 May;19:101395. PMC8938628, F2

Quinazoline derivatives as anticancer agents. (A): The structures of some recently developed anticancer agents having 4-amino quinazoline scaffold approved by the Food and Drug Administration (FDA). (B): Previously reported compounds having 4-amino substituent quinazoline core proved to be cytotoxic agents that inhibited the β-catenin/TCF4 pathway.
